A KEGG ortholog group

The ortholog described above: uncharacterized protein
KEGG ortholog K09779

Genes in model organisms
- Bacillus subtilis subsp. subtilis 168: yuzA
